3-(5-(4-(2-hydroxy-2-methylpropionyl)piperazin-1-yl)-2-trifluoromethylphenyl)-4-(1H-indol-3-yl)pyrrole-2,5-dione
organism not stated, Comparative Toxicogenomics Database, MeSH C562244

3-(5-(4-(2-hydroxy-2-methylpropionyl)piperazin-1-yl)-2-trifluoromethylphenyl)-4-(1H-indol-3-yl)pyrrole-2,5-dione results in decreased activity of protein:
- GSK3B, JAK3 (PMID 21155605)
